Ligand: Stigmastanol
Organism: Homo sapiens

Receptors in cell-cell communication lists:
1. ADRA2A (Alpha-2A adrenergic receptor): listed by MetaLinksDB; metabolite binding; score 822